Organism: Homo sapiens

Regulation collected from pathway and interaction resources:
Binding partners, no direction known: FAM90A1 [HuRI, IntAct; PMID 25416956, 31515488, 32296183]; ZNF3 [Lit-BM-17, SPIKE; PMID 18255255]; ZNF783 [HuRI, IntAct; PMID 25416956]

Intercellular roles and location: intracellular

Target: ZNF212
Identifier: Q9UDV6
Protein name: Zinc finger protein 212